Organism: Pseudomonas aeruginosa PAO1
Location: Cytoplasm (Probable)
General function: Involved in transaminase activity
Specific function: Involved in both the arginine and lysine biosynthetic pathways

## Metabolites
alpha-Ketoglutarate; L-Glutamate; N-Acetyl-L-glutamate 5-semialdehyde; N-Acetylornithine; N-Succinyl-2-amino-6-ketopimelate; N-Succinyl-L,L-2,6-diaminopimelate; Oxoglutaric acid

## Gene Ontology
Function: binding; catalytic activity; cofactor binding; pyridoxal phosphate binding; transaminase activity; transferase activity; transferase activity, transferring nitrogenous groups
Process: arginine metabolic process; cellular amino acid and derivative metabolic process; cellular amino acid metabolic process; cellular metabolic process; glutamine family amino acid metabolic process; metabolic process

Protein: Acetylornithine/succinyldiaminopimelate aminotransferase (argD, PA0895); also called ACOAT, DapATase, Succinyldiaminopimelate transferase